IL2RA: innate immunity interactions
Curated in InnateDB. Organism: Homo sapiens.

- Complex of 3 interactors (physical association). isothermal titration calorimetry, PMID 15178252
- Complex of 3 interactors (physical association). protein cross-linking with a bifunctional reagent, blast cell, PMID 8568232
- Complex of 3 interactors (physical association; IL2RA dna). electrophoretic mobility supershift assay, T cell, peripheral blood mononuclear cell, PMID 7862168
- Complex of 4 interactors (physical association). isothermal titration calorimetry, PMID 15178252; protein cross-linking with a bifunctional reagent, blast cell, PMID 8568232
- EIF1 interacts with IL2RA (physical association). electrophoretic mobility supershift assay, leukocyte, peripheral blood, PMID 8896456
- GATA3 interacts with IL2RA (physical association; IL2RA dna). chromatin immunoprecipitation assay, T-helper 1 cell, peripheral blood, PMID 23232398
- IL2 interacts with IL2RA (physical association). nuclear magnetic resonance, PMID 12649439; surface plasmon resonance, PMID 8960125; competition binding, pro-B cell, peripheral blood, PMID 8894436; surface plasmon resonance, PMID 8580082; competition binding, T cell, leukemia cell line, PMID 1940342; protein cross-linking with a bifunctional reagent, lymphocyte, PMID 3095922; anti bait coimmunoprecipitation, lymphocyte, PMID 3095922; competition binding, T cell, PMID 6815536; isothermal titration calorimetry, PMID 15178252
- IL2 interacts with IL2RA (physical association; IL2 dna). nuclear magnetic resonance, PMID 12649439; surface plasmon resonance, PMID 8960125; competition binding, pro-B cell, peripheral blood, PMID 8894436; surface plasmon resonance, PMID 8580082; competition binding, T cell, leukemia cell line, PMID 1940342; protein cross-linking with a bifunctional reagent, lymphocyte, PMID 3095922; anti bait coimmunoprecipitation, lymphocyte, PMID 3095922; competition binding, T cell, PMID 6815536; isothermal titration calorimetry, PMID 15178252
- IL2RA interacts with GATA1 (physical association). electrophoretic mobility supershift assay, leukocyte, peripheral blood, PMID 8896456
- IL2RA interacts with RELA (physical association). chromatin immunoprecipitation assays, T cell, T-cell lymphoma cell, PMID 18045535; unspecified method, PMID 2838905; chromatin immunoprecipitation assay, T cell, T-lymphocyte cell line, PMID 21399639
- IL2RA interacts with RELA (physical association; IL2RA dna). chromatin immunoprecipitation assays, T cell, T-cell lymphoma cell, PMID 18045535; unspecified method, PMID 2838905; chromatin immunoprecipitation assay, T cell, T-lymphocyte cell line, PMID 21399639
- IL2RA interacts with STAT4 (physical association). electrophoretic mobility shift assay, natural killer cell, lymphoma cell line, PMID 12244150; unspecified method, PMID 9395528
- IL2RA interacts with STAT5A (physical association). electrophoretic mobility supershift assay, leukocyte, peripheral blood, PMID 8896456; unspecified method, PMID 9395528
- IL2RA physically interacts with HMGA1 (physical interaction; IL2RA dna). electrophoretic mobility supershift assay, T cell, peripheral blood mononuclear cell, PMID 7862168
- IL2RA physically interacts with REL (physical interaction; IL2RA dna). electrophoretic mobility supershift assay, PMID 1508203
- IL2RA physically interacts with SNTA1 (physical interaction). peptide array, PMID 15123239; unspecified method, PMID 15123239
- IL2RB interacts with IL2RA (physical association). biophysical, PMID 8006584; anti bait coimmunoprecipitation, PMID 1545122; isothermal titration calorimetry, PMID 15178252
- IRF1 interacts with IL2RA (physical association). electrophoretic mobility supershift assay, natural killer cell, lymphoma cell line, PMID 12244150
- STAT5B interacts with IL2RA (physical association). electrophoretic mobility supershift assay, leukocyte, peripheral blood, PMID 8896456; unspecified method, PMID 9395528; chromatin immunoprecipitation array, CD4-positive, alpha-beta T cell, peripheral blood, PMID 24497979
- STAT5B interacts with IL2RA (physical association; IL2RA dna). electrophoretic mobility supershift assay, leukocyte, peripheral blood, PMID 8896456; unspecified method, PMID 9395528; chromatin immunoprecipitation array, CD4-positive, alpha-beta T cell, peripheral blood, PMID 24497979
- TBX21 interacts with IL2RA (physical association; IL2RA dna). chromatin immunoprecipitation assay, T-helper 1 cell, peripheral blood, PMID 23232398
- TCF4 interacts with IL2RA (transcriptional regulation; IL2RA dna). chromatin immunoprecipitation assays, T cell, T-lymphocyte cell line, PMID 16126178